Pathway figure: Fructose impairs fat oxidation: Implications for the mechanism of western diet-induced NAFLD
Paper: Fructose impairs fat oxidation: Implications for the mechanism of western diet-induced NAFLD. Mustafa Kutlu Inci, et al. J Nutr Biochem. ;114:109224-109224. PMC11042502, F2
Automatic matches of the figure's words to Homo sapiens gene names (unchecked): CPT2, CPT1A, CD36, ACADVL, ACADL, ACADM, ACADS, ACAD9, HADHA, ECHS1, HADHB, ACAA2

Caption: The Pathway of Mitochondrial Fatty Acid Oxidation in the Liver. Long-chain fatty acids are transported into the liver via a complex of proteins consisting of fatty acid translocase (FAT, aka CD36), liver-fatty acid binding protein (L-FABP), caveolins and phospholipase A2 (PL). In the cytosol fatty acids are activated into fatty acyl-CoA by the actions of long-chain acyl-CoA synthetases (ACSL). Acyl-CoAs are unable to diffuse out of the cell and are committed to different cellular processes such as lipid synthesis or oxidation. The metabolic fate of acyl-CoAs is likely mediated by unique ACSL isoforms. Another pathway that mediates fatty acid import into the hepatocytes is via fatty acid transport protein 5 (FATP5). This enzyme complex additionally contains very long-chain acyl-CoA synthetase 6 (ACSVL6) activity to generate Acyl-CoA. Acyl-CoAs designated for energy production are conjugated to carnitine by carnitine palmitoyltransferase 1 alpha (CPA1a). This is the rate limiting enzyme of fatty acid oxidation accounting for 80% of the control over the pathway. Carnitine is transported into the hepatocytes by OCTN2. Acyl-carnitines can cross outer mitochondrial membrane and are transported across the inner mitochondrial membrane by carnitine-acylcarnitine translocase (CACT) in an exchange for free carnitine transported from mitochondrial matrix into inter membrane space. Inside the mitochondrial matrix carnitine palmitoyltransferase 2 (CPT2) converts acyl-carnitines into free carnitine and acyl-CoA. Beta oxidation involves a four-step process where long chain acyl-CoA are progressively shortened by two carbons to generate acetyl-CoA and two electrons. The first step dehydrogenates acyl-CoA into 2-enoly-CoA, and is mediated by acyl-CoA dehydrogenases (ACADs) of different chain lengths. This dehydrogenation step yields FADH2, which donates electrons to complex II of the mitochondrial electron transport (ETC) chain for ATP production. The next three steps are mediated by mitochondrial trifunctional protein (MTP). The second step is hydration step and it produces 3-hydroxyacyl-CoA by the action of 2-enoyl-CoA hydratases (ECH). The third step is another dehydrogenation step mediated by 3-hydroxyacyl-CoA dehydrogenase (HADH) to produce 3-ketoacyl-CoA. This dehydrogenation step yields NADH, which donates electrons to complex I of the mitochondrial ETC chain for ATP production. The fourth step is mediated by acetyl-CoA acyltransferase 2 (ACAA2) to produce shortened acyl-CoA chain and acetyl-CoA. Acetyl-CoA can be further reduced in tricarboxylic acid (TCA) cycle and it yields citrate when energy stores are plentifully. During fasting, acetyl-CoA may be converted to ketone bodies that are used during fasting as energy source in other tissue.
